Organism: Cellvibrio japonicus (strain Ueda107) (Pseudomonas fluorescens subsp. cellulosa)

Member: tRNA-cytidine(32) 2-sulfurtransferase, gene ttcA (CJA_2075), UniProt B3PID5, EC 2.8.1.-
  cytidine(32) in tRNA + S-sulfanyl-L-cysteinyl-[cysteine desulfurase] + AH2 + ATP => 2-thiocytidine(32) in tRNA + L-cysteinyl-[cysteine desulfurase] + A + AMP + diphosphate + H(+) [RHEA:57048]
  Cofactors: Mg(2+), [4Fe-4S] cluster
  Location: Cytoplasm
  Function: Catalyzes the ATP-dependent 2-thiolation of cytidine in position 32 of tRNA, to form 2-thiocytidine (s(2)C32). The sulfur atoms are provided by the cysteine/cysteine desulfurase (IscS) system.
  Evidence for the pathway: by sequence model

Pathway: tRNA modification in Cellvibrio japonicus (strain Ueda107) (Pseudomonas fluorescens subsp. cellulosa).
